Possible Homo sapiens genes, matched automatically to the figure's text: B3GNT2, CALML3, CSRP3, COTL1, NEUROD1, TUBB4B

Caption: Model of layered B-1 and B-2 development. In a first neonatal wave, B-1 CLPs generate B-1 progenitors that in turn differentiate into immature B-1 cells. The latter cells then migrate to the SPL where they mature into B-1a and B-1b cells through B-1 transitional cell intermediates. In a second wave, B-2 CLPs generate immature B-2 cells that mature into B-2 transitional cells in the SPL. This B-2 transitional cell wave becomes predominant in the adult. Emergence of B-1 and B-2 transitional cells is blocked when both the classical and alternative NF-κB pathways are inactivated (Step 1). However, selective defects in one or the other pathway have differential effects on the formation of mature B-1 and B-2 cells. While the survival and maturation of B-2 transitional cells is dependent on alternative NF-κB signaling (step 2), B-1 transitional cells emerge and mature in the absence of these signals. The number of mature B-1 cells is reduced in mice with defects in classical NF-κB signaling. However, this does not compromise the emergence or maturation of B-1 transitional cells into B-1a or B-1b cells. Instead, classical signaling is required for maintenance of the mature B-1 pool, and for B-1a cells in particular, following their formation (step 3).
Paper: Formation of B-1 B Cells from Neonatal B-1 Transitional Cells Exhibits NF-κB Redundancy. Encarnacion Montecino-Rodriguez, et al. J Immunol. ;187(11):5712-5719. PMC3221773, F7
Pathway figure: Model of layered B-1 and B-2 development
